Reaction: hydrogencarbonate (MNXM1094693) + butanoyl-CoA (MNXM1104300) + ATP (MNXM3) = (2S)-ethylmalonyl-CoA (MNXM1104259) + H(+) (MNXM1) + ADP (MNXM40333) + phosphate (MNXM9)
Mass and charge balanced.
Compounds:
- hydrogencarbonate (MNXM1094693; chebi:17544), CHO3, charge -1, SMILES [H]OC(=O)[O-]
- butanoyl-CoA (MNXM1104300; chebi:57371), C25H38N7O17P3S, charge -4, SMILES CCCC(=O)SCCNC(=O)CCNC(=O)[C@H](O)C(C)(C)COP(=O)([O-])OP(=O)([O-])OC[C@H]1O[C@@H](N2C=NC3=C2N=CN=C3N)[C@H](O)[C@@H]1OP(=O)([O-])[O-]
- ATP (MNXM3; chebi:30616), C10H12N5O13P3, charge -4, SMILES NC1=NC=NC2=C1N=CN2[C@@H]1O[C@H](COP(=O)([O-])OP(=O)([O-])OP(=O)([O-])[O-])[C@@H](O)[C@H]1O
- (2S)-ethylmalonyl-CoA (MNXM1104259; chebi:60909), C26H37N7O19P3S, charge -5, SMILES CC[C@@H](C(=O)[O-])C(=O)SCCNC(=O)CCNC(=O)[C@H](O)C(C)(C)COP(=O)([O-])OP(=O)([O-])OC[C@H]1O[C@@H](N2C=NC3=C2N=CN=C3N)[C@H](O)[C@@H]1OP(=O)([O-])[O-]
- H(+) (MNXM1; mnx:PROTON), H, charge 1, SMILES [H+]
- ADP (MNXM40333; chebi:456216), C10H12N5O10P2, charge -3, SMILES NC1=NC=NC2=C1N=CN2[C@@H]1O[C@H](COP(=O)([O-])OP(=O)([O-])[O-])[C@@H](O)[C@H]1O
- phosphate (MNXM9; chebi:43474), HO4P, charge -2, SMILES [H]OP(=O)([O-])[O-]

The same reaction in each source database:
- KEGG: ATP + HCO3- + Butanoyl-CoA + H+ <=> ADP + Orthophosphate + (2S)-Ethylmalonyl-CoA
- Rhea: butanoyl-CoA + hydrogencarbonate + ATP = (2S)-ethylmalonyl-CoA + ADP + phosphate + H(+)
- ModelSEED: ATP + Butyryl-CoA + H2CO3 = ADP + Phosphate + H+ + Ethylmalonyl-CoA

Names: butanoyl-CoA:carbon-dioxide ligase (ADP-forming); R08924; propionyl-CoA carboxylase
EC numbers: 6.4.1.3 (propionyl-CoA carboxylase)
Source identifiers: KEGG R08924, Rhea 59520, ModelSEED rxn14157
MetaNetX MNXR150454
